Published model iRS1597: 2'-deoxymugineic acid phytosiderophore biosynthesis
Organism: Arabidopsis thaliana
1 reaction and 1 gene.
The model file names no subsystems; reactions are grouped by the subsystem or pathway that their identifiers have in BiGG, VMH, KEGG or MetaCyc, so a group may be only a fragment of its pathway.

- 21 S-Adenosyl-L-methionine <-> 21 5'-Methylthioadenosine + 8 Nicotianamine in the cytoplasm. S-adenosyl-L-methionine:S-adenosyl-L-methionine, encoded by NAS3 [AT1G09240].